# ankyrin repeat and SAM domain-containing protein 1
KEGG ortholog K21413
Symbol: ANKS1

Functional classification:
* KEGG Orthology (KO) > Brite Hierarchies > Protein families: genetic information processing > Membrane trafficking
* Membrane trafficking > Endoplasmic reticulum (ER) - Golgi transport > Others > Others

Genes in model organisms:
* Homo sapiens (human): ANKS1A, ANKS1B
* Mus musculus (house mouse): Anks1, Anks1b
* Drosophila melanogaster (fruit fly): CG11168, CG4393
* Caenorhabditis elegans (nematode): C11E4.6
* Rattus norvegicus (rat): Anks1a, Anks1b
* Danio rerio (zebrafish): anks1ab, 100334911, anks1aa, anks1b

References:
* Pandey A et al. Cloning of a novel phosphotyrosine binding domain containing molecule, Odin, involved in signaling by receptor tyrosine kinases. Oncogene 21:8029-36 (2002) doi:10.1038/sj.onc.1205988
